Tobacco Smoke Pollution (part 2 of 9)
Homo sapiens, Comparative Toxicogenomics Database, MeSH D014028

- ZNF473, ZNF474, ZNF486, ZNF487, ZNF491, ZNF493, ZNF497, ZNF500, ZNF507, ZNF512B, ZNF514, ZNF519, ZNF527, ZNF530, ZNF532, ZNF540, ZNF546, ZNF550, ZNF563, ZNF569, ZNF572, ZNF573, ZNF575, ZNF576, ZNF580, ZNF584, ZNF589, ZNF594, ZNF594-DT, ZNF599, ZNF605, ZNF606, ZNF607, ZNF608, ZNF620, ZNF626, ZNF641, ZNF652, ZNF66, ZNF660, ZNF662, ZNF665, ZNF675, ZNF681, ZNF682, ZNF684, ZNF688, ZNF69, ZNF692, ZNF70, ZNF700, ZNF703, ZNF704, ZNF708, ZNF710-AS1, ZNF711, ZNF713, ZNF714, ZNF718, ZNF724, ZNF726, ZNF737, ZNF74, ZNF750, ZNF767P, ZNF775, ZNF780A, ZNF780B, ZNF781, ZNF785, ZNF789, ZNF814, ZNF821, ZNF827, ZNF837, ZNF84, ZNF844, ZNF84-DT, ZNF85, ZNF853, ZNF8-DT, ZNF90, ZNF92, ZNHIT2, ZNRD2, ZNRF3, ZPLD2P, ZRANB3, ZSCAN1, ZSCAN16-AS1, ZSCAN23, ZSCAN26, ZSCAN4, ZSCAN5A, ZSWIM2, ZSWIM3, ZSWIM5, ZWINT, ZYG11A (PMID 33660061)
- ABCB6, ABCB8, ABCC3, ABCG4, ABI2, ABLIM1, ABLIM2, ABTB3, ACACA, ACACB, ACAD11, ACAD9, ACAT2, ACBD4, ACCS, ACKR1, ACSL5, ACSS1, ACSS2, ACTN4, ACY1, ADAMTS7P1, ADAMTSL4, ADARB1, ADAT2, ADD3, ADGRE2, ADGRE5, ADGRG2, ADGRG6, AFAP1, AGGF1, AGPAT4, AHCYL1, AHNAK, AHNAK2, AIG1, AJUBA, AKAP11, ALCAM, ALDH3B1, ALMS1, ALMS1P1, ALPK1, ANKRD11, ANKRD2, ANP32A, ANPEP, ANTXR1, ANXA2, ANXA2P1, ANXA3, ANXA6, ANXA8L1, AOX1, APBB2, APBB3, APEH, APLP2, APOBEC3C, APOBEC3F, APOBEC3G, APOLD1, APRT, AR, AREG, ARHGAP18, ARHGAP26, ARHGDIB, ARHGEF28, ARHGEF39, ARHGEF4, ARHGEF9, ARID5B, ARPC1B, ARRDC1, ARVCF, ASAP2, ASAP3, ASPM, ASS1, ATG16L2, ATOH8, ATP13A2, ATP2B4, MT-ATP6, ATP6AP1L, ATP6V0A1, ATP8A1, ATP8B1, ATP9B, ATXN7L1, AUH, AURKA, AXL, BAHCC1, BBS1, BBS10, BBS2, BCAR3, BCAT1, BCKDK, BIRC3, BLTP3A, BMP1, BMP2K, BNC2, BORA, BRAT1, BABAM2, BTN3A1, C16orf86, C1QTNF1, C1QTNF6, C1R, C1RL, C2CD5, C2orf68, C3, C5orf58, C8orf82, CABIN1, CADM3, CALD1, CAMK1D, CAND1, CASP10, CASTOR1, CAV1, CBR4, CBS, CBX5, CC2D2A, CCBE1, CCDC125, CCDC14, CCDC8, CCDC80, CCDC88A, CCDC88C, CCDC9, CCDC92, CCDC9B, CCNB1, CD109, CD200, CD82, CD9, CD99L2, CDC25B (PMID 28065790)
- CDC42BPA, CDC7, CDCP1, CDON, CELSR2, CENPA, CENPE, CENPF, CFAP119, CFB, CFD, CHI3L1, CHST15, CHST6, CIRBP, CIT, CKAP5, CLIC3, CLMN, CLMP, CLPSL2, CLTCL1, CNTFR, COBL, COL12A1, COL16A1, COL18A1, COL4A4, COL4A5, COL4A6, COL5A2, COL8A1, COL8A2, COL9A3, COPG2, MT-CO1, COX11, MT-CO2, COX20, CPD, CPNE1, CPNE2, CPNE5, CRACDL, CREB1, CRIP2, CRP6, CRTC1, CSF1, CTBP2, CTDSP1, CTDSP2, CTDSPL, CTSO, CXADR, CXCL1, CXXC5, CYFIP1, CYP2R1, CYP4B1, CYP4X1, CYP51A1, MT-CYB, DAAM2, DAG1, DARS2, DBNL, DCBLD2, DCST1-AS1, DCXR, DDB2, DDIT4, DDX60, DDX60L, DECR1, DENND2A, DENND2D, DENND3, DEPDC1B, DGKA, DGLUCY, DHCR24, DHCR7, DHX32, DHX58, DISP2, DKK3, DLGAP5, DNAAF3, DNAH2, DNPH1, DOCK1, DOCK4, DOK7, DPP9-AS1, DPY19L1, DPYD, DUSP23, DUSP6, DUT, DYNC2H1, DYNC2I1, DZIP3, E2F2, EBPL, EDA2R, EDARADD, EDNRA, EEA1, EEF2K, EEF2KMT, EFEMP1, EFNB3, EFR3A, EGFR, EHMT1, EIF2AK4, ELAC1, ELOVL6, EME1, EMP2, ENDOD1, ENG, ENTPD2, EPB41L1, EPB41L4A, EPB41L5, EPHB6, EPOR, EPS8L2, ERAP2, ERC1, ERGIC1, ESPL1, ESRRA, ESYT1, ETAA1, ETFB, ETV1, ETV4, ETV6, EVC, EYA1, EYA4, F11R, F2R, F2RL1, F8A1, FADD, FADS1 (PMID 28065790)
- FADS2, FADS3, FAM107B, FAM120B, FAM120C, FAM20C, MIMS2, FAM234A, FAN1, FANCF, FAS, FASN, FAT1, FAT4, FBLIM1, FBLN1, FBLN2, FBXL16, FBXL5, FBXL7, FBXO27, FDFT1, FDPS, FDPSP2, FDXR, FGFBP1, FHIP2B, FJX1, FKBP10, FKBP5, FLNB, FNDC10, FOCAD, FOXI2, FOXN3, FOXO6, FOXP1, FRY, FUCA1, FZD2, FZD4, G6PD, GAB3, GALNT10, GART, GAS1, GAS2L1P2, GAS6, GAS6-AS1, GATD3, GBA1, GBA1LP, GFOD3P, GFUS, GGT5, GJC2, GLB1, GLCE, GLI2, GLI3, GLRX, GLRXP3, GLT8D1, GM2A, GPC1, GPX3, GRAMD1C, GRAMD4, GRB10, GRK2, GRN, GSDMD, GSDME, GSE1, GSN, GSS, GTF2I, GTSE1, H1-0, H1-1, H1-10, H1-10-AS1, H1-2, H1-3, H1-4, H1-5, H2AC11, H2AC12, H2AC13, H2AC14, H2AC15, H2AC20, H2AC21, H2AC4, H2AC6, H2AC7, H3C10, H3C2, H3C4, H3C7, HADH, HCFC1R1, HDAC4, HEG1, HEXD, HGSNAT, HHAT, HINT2, HIPK2, HLCS, HMGB3, HNRNPA1L2, HOMEZ, HRCT1, HS2ST1, HSD17B11, HSD17B8, HSPG2, HYAL2, HYLS1, IARS1, IDH2, IFI27, IFI44L, IFIT1, IFIT3, IFITM2, IFITM3, IFITM4P, IFITM8P, IFT122, IFT140, IGF2BP3, IGF2R, IGFBP2, IGFBP4, IKBIP, IKBKB, IL20RB, IMPA2, INF2, INHBE, INPP4B, INPP5D, IP6K3, IPO9, IRS1, ITGA1, ITGA3, ITGA6 (PMID 28065790)
- ITGB4, ITGB5, ITGB8, ITGBL1, ITM2B, ITPR1, ITPRIPL2, IVD, JAK3, JDP2, JUP, KANK3, KAT14, KCNIP3, KCNN4, KCTD12, KDM4C, KIAA1217, KIAA1671, KIF16B, KIF18A, KIF20A, KIF24, KIF2C, KIF4A, KLF12, KLF9, KLHDC9, KLHL3, KLRC1, KRT18P19, KRT32, KRT7, KRT81, KRT83, L3MBTL1, LAD1, LAMB1, LBR, LDAH, LDHA, LDHB, LDLRAD3, LDLRAP1, LGALS1, LGALS3BP, LHX4-AS1, LIFR, LIMA1, LIMCH1, LINC00467, LINC00963, LINC01003, LINC01503, LINC01963, LINC02035, LIPA, LMBR1, LMF2, LMNB1, LMO7, LNPEP, LOX, LOXL2, LPAR1, LPIN1, LRBA, LRIG1, LRP1, LRP5, LRPPRC, LRRC14, LRRC20, LRRC75A, LRRC8D, LRRFIP1, LSP1, LSS, LY6E, LYRM9, MALAT1, MANSC1, MAOA, MAP2K5, MAP3K12, MAP3K21, MAP4K4, MAPK11, MARCKS, MARVELD1, MAST4, MATCAP1, MAVS, MBLAC2, MBTPS1, MCAM, MCM6, MECP2, MEGF6, MEGF9, MELK, MET, METTL23, MFAP4, MGST1, MGST3, MHENCR, MID1, MINCR, MIR1915HG, MIR99AHG, MIRLET7BHG, MKI67, MKKS, MLXIPL, MMAB, MME, MMP15, MMP24OS, MMS19, MMS22L, MPP2, MRC2, MRM1, MSH5, MST1R, MT1A, MT1B, MT1CP, MT1E, MT1HL1, MT1L, MT1M, MT2A, MTHFD1, MTMR9LP, MTND4P12, MTND4P24, MTR, MTRES1, MTSS2, MVP, MXD3, MYO18A, MYO5C, MYO9A, MYOF, MYZAP, N4BP1, NAA80 (PMID 28065790)
- NAGLU, NALT1, NAPEPLD, NAT14, NAV2, NBEAL2, NBN, NBPF14, NBPF3, NBR1, NCAPD2, MT-ND2, MT-ND3, MT-ND4, NDC80, NDE1, NDST2, NEBL, NEIL1, NEMP2, NEURL1B, NFE2L3, NFIA, NFIB, NFYC-AS1, NIBAN2, NIN, NINL, NLRC5, NMU, NNMT, NOXA1, NPDC1, NPR3, NR2F2, NR6A1, NRBP2, NREP, NRG2, NT5C, NT5DC1, NT5E, NTN1, NUDT18, NUDT22, NUDT3, NUDT6, OAS1, OAS3, OASL, OBSL1, ODAD2, OLFML2A, OLMALINC, OMA1, ORAI3, OSBPL3, OSBPL5, OSGEPL1, OXLD1, P3H4, PADI2, PAG1, PALB2, PANK1, PAPLN, PAQR4, PARP10, PARP4, PBX1, PBXIP1, PC, PCDHGA8, PCM1, PCNX1, PCNX4, PCSK9, PCYOX1L, PCYT2, PDCD6IP, PDE4D, PDE8B, PDE9A, PDGFB, PDGFC, PDGFRL, PDIA4, PDLIM1, PDXDC2P, PEAK1, PEG10, PFKFB2, PFKP, PHACTR2, PHACTR3, PHC2, PHF19, PHKB, PHLDA1, PHLDB1, PI4K2B, PI4KA, PIF1, PIGV, PIH1D1, PIK3C2B, PILRB, PKD1P6, PKD2, PKM, PLAU, PLEC, PLEKHA2, PLEKHG4, PLK1, PLPP6, PLS3, PLXNA1, PLXNB2, PML, PNKD, PNMA2, PNPT1, PODXL, POLI, POLR3H, PON2, PPARGC1A, PPFIBP1, PPIAL4A, PPIAL4G, PPL, PPP1R35, PPP1R3E, PPP1R9A, PRAG1, PREX1, PRICKLE2, PRIMPOL, PRKDC, PRKXP1, PROS1, PROSER2, PRR5L, PRRT3, PRSS23, PSAT1, PSD3, PSIP1, PSMG4 (PMID 28065790)
- PSORS1C1, PSRC1, PTGFR, PTK2B, PTPN13, PTPN18, PTPN3, PTPRB, PTPRG, PVT1, PXDN, PYCARD, PYCR1, PYCR3, QTGAL, RAB17, RAB26, RAB3D, RABGAP1L, RABL2A, RALGAPB, RALGPS1, RAP1GDS1, RASA3, RBL2, RBMX, RDH11, RDM1, RECK, RECQL5, REEP6, RERG, RETSAT, RFTN1, RHBDF2, RHOBTB3, RIN1, RMI2, RNF13, RNF170, RNF207, RNPEP, ROR2, RPL23A, RPS6KA2, RRAS, RRBP1, RUSF1, RWDD2B, S100A11, S100A6, S100A8, S100A9, SAA1, SAA2, SAMD5, SAMD9L, SAPCD1, SAPCD2, SARS2, SASH1, SCARNA17, SCARNA20, SCARNA9, SCLT1, SCN5A, SCNN1A, SCRN2, SEC31B, SECTM1, SEL1L3, SELENBP1, SEMA3F, SEPTIN11, SEPTIN4, SERP2, SERPINB5, SERTAD4, SERTAD4-AS1, SFXN2, SFXN3, SGPP2, SH2D3A, SH2D6, SH3BP4, SH3D19, SH3PXD2B, SH3RF3, SH3RF3-AS1, SH3TC1, SHC1, SHISA9, SHMT1, SHROOM3, SIDT2, SIGMAR1, SIX5, SLC12A9, SLC16A14, SLC16A3, SLC16A5, SLC1A3, SLC25A1, SLC25A13, SLC25A29, SLC26A2, SLC27A1, SLC27A3, SLC29A1, SLC29A2, SLC2A10, SLC2A9, SLC33A2, SLC35A5, SLC37A2, SLC37A4, SLC38A1, SLC38A10, SLC39A11, SLC39A13, SLC43A3, SLC49A4, SLC52A1, SLC67A1, SLC6A9, SLC75A1, SLC8A1, SLC8B1, SLC9A3-OT1, SLCO2A1, SLPI, SLX4, SLX4IP, SMARCA1, SMOC1, SMS, SMYD3, SNHG19, SNORD116-19, SNX14, SOBP, SORBS2, SORL1, SORT1, SPACA6, SPDL1, SPG11, SPIDR, SPSB2, SPTAN1 (PMID 28065790)
- SPTLC3, SQLE, SSBP4, SSH3, ST3GAL4, ST3GAL5, ST6GAL1, ST6GALNAC1, ST7-AS1, STAC2, STAMBPL1, STAT1, STAT3, STAT6, STC2, STEAP3, STIM2, STK10, STK17B, STK36, STMN3, STOML1, STRA6, SULF2, SUSD2, SUSD3, SVEP1, SVIL, SWINGN, SYNE2, SYNE3, SYNJ2, SYNPO, SYT12, TACC2, TANC2, TAPBP, TASOR, TBC1D2, TBC1D8, TBC1D9B, TBCD, TBCK, TBL1X, TBL1XR1, TBXAS1, TCAF1, TCEA2, TCIRG1, TCN2, TEX41, TFPI, TGFBI, TGFBR3, TGOLN2, THADA, THBS3, THEM6, THSD4, THY1, TIGD2, TIGD5, TIMP4, TK2, TKT, TLCD1, TLE6, TM4SF1, TM7SF2, TM7SF3, TMBIM4, TMCO4, TMCO6, TMEM107, TMEM129, TMEM131, TMEM131L, TMEM132A, TMEM132D-AS1, TMEM139, TMEM179B, TMEM18, TMEM187, TMEM198, TMEM198B, TMEM201, TMEM256, TMEM44, TMEM61, TMPO, TMSB4X, TMT1A, TMTC1, TMTC4, TNFAIP2, TIPE3, TNFRSF1A, TNFSF10, TNNC1, TNRC18, TNS1, TNS2, TNS3, TNS4, TOP2A, TOP6BL, TP53I3, TPCN1, TPX2, TRAM2, TRANK1, TRAPPC1, TRAPPC9, TRERF1, TRIB2, TRIM2, TRIM22, TRIM59, TRIM65, TRIM66, TRIOBP, TRIP6, TRIQK, TROAP, TRPV1, TSC22D1, TSC22D3, TSEN2, TSKU, TSPAN10, TSPAN18, TSPAN3, TSPAN31, TSPAN4, TST, TTC23, TTC28, TTLL1, TTN-AS1, TTPAL, TUBB, TXNIP, TXNRD3, TYMS, UBA7, UBL7-DT, UBTD2, UNC93B1, UNK, UROS (PMID 28065790)
- USP9X, UTRN, UXS1, VANGL1, VCAN, VCL, VIPR1, VPS13B, VPS13C, VSTM2L, WDR35, WDR86, WDR90, WLS, WWC1, XAF1, XXYLT1, XYLT2, ZBED3, ZBTB16, ZBTB20-AS1, ZBTB26, ZBTB47, ZC3H6, ZC3H7B, ZCCHC24, ZEB1-AS1, ZFYVE16, ZFYVE28, ZG16B, ZHX3, ZMIZ1-AS1, ZMYM3, ZMYND8, ZNF215, ZNF33B, ZNF518B, ZNF658, ZNF839, ZXDC (PMID 28065790)
- A2M, ABCC6, ACKR3, ADH1B, ADSS1, ALDH2, ALDOA, ANK3, ANKH, AQP4, AQP5, ARL4D, AUTS2, AXIN2, BBOX1, BCL2L15, BMP4, BMP5, C16orf89, C1orf21, CA13, CACHD1, CADM4, CALML3, CAPN13, CCDC69, CD36, CD69, CD74, CDH19, CDKN2C, CEL, CEMIP, CFH, CFHR1, CFHR2, CFI, CH25H, CHL1, CHN2, CHPT1, CHST9, CLCA2, CLEC2B, CMAHP, COL14A1, COMP, CP, CRLF1, CS, CXCL12, CXCL13, CXCL17, CYP26A1, CYP39A1, CYP4Z1, CYRIB, CYYR1, DBP, DCLK1, DDIT4L, DLD, EGFL6, EGLN3, EPHX1, ERP27, FBN2, FBP1, FGFR2, FGG, FH, FMO6P, FREM2, FYB2, GABRP, GPD1L, GPNMB, GSTM1, GXYLT2, HK1, HLA-DRA, HLA-DRB1, HLA-DRB4, HMCN1, HNMT, IFI16, IL17RD, IL1RAP, IRAG2, IRX3, KCNE3, KCNJ15, KCNJ2, KCNQ1, KITLG, KLHDC7A, KLHL13, KLRF1, LPAR3, LPAR6, LYNX1, MAN1C1, MATN3, MEST, MTARC2, MXRA5, NEURL3, NFATC1, NLGN4Y, NRAD1, NUPR1, PALMD, PCDH20, PCDH7, PDE7B, PDHB, PDZD2, PECR, PER3, PGK1, PKIA, PLEKHS1, PLPP3, PLXDC2, POU2AF1, PPP1R16B, PRKCB, PTCHD4, PTPRZ1, RARRES1, RASSF10, RBMS3, REPS2, RNASEH2B, SCGB3A1, SCPEP1, SELENOP, SEMA3A, SESN3, SIX1, SLC16A7, SLC27A2, SLC34A2, SLC46A3, SLITRK6, SNCA, SPOCK3, SPRY1, SUCLG2, SUSD4 (PMID 30291989)
- TF, TMEM176A, TNC, TNIK, TSPAN12, TSPAN7, VMO1, VPS13D, VSNL1, VTCN1, WFDC2, ZFP37 (PMID 30291989)
- ADRB2, AKAP7, AKR7A2, ALOX5AP, ANXA2R, APEX1, ATP6V0E2, BMP8B, BTN3A2, C1orf162, CACNA2D2, CD2, CD24, CD79B, CD8A, CDCA7, CHST12, CITED2, CITED4, COMMD3, CYTH4, D2HGDH, DCANP1, DHRS1, DHRS9, DPYSL2, FAM216A, FAM217B, FLOT2, FUT4, GALK1, GIMAP4, GIMAP5, GLIPR2, GPR18, GSTK1, GZMK, HCP5, HLA-DMA, HLA-DMB, HLA-DPA1, IFITM1, IFNGR2, IMP3, IRF8, ITGB2, LPL, LRRC26, MMACHC, MYB, MYBPH, NME3, NMNAT3, OXCT2, P2RY2, PAQR8, PIK3R2, PKIB, PPM1M, PRICKLE1, PSMB10, RNASET2, S100A4, SEPTIN9, SERPINB10, SERPINB2, SERPINB8, STING1, TAP1, TDRD7, THBS4, TIMP1, TNFAIP8, TNFRSF14, TRABD, TRAF3IP3, TXNDC17, UCP2, VSIR, WDR54 (PMID 22363418)
- AHR, ARNT, ATM, ATR, CA12, CAT, CCL20, CDH1, CLDN1, CLDN16, CLDN3, CLDN8, CXCL10, CXCL14, DSC1, DSC2, DSC3, DSG1, DSG2, DSG3, GSTA4, HIF1A, ID3, KRT1, KRT10, KRT13, KRT14, KRT15, KRT2, KRT4, KRT76, LCN2, LOXL1, MAF, MDM2, MIR1224, MIR188, MIR296, MIR3682, MIR4521, MIR99A, MT1X, NECTIN4, NOTCH1, NOTCH2, PCNA, POR, RAD17, SLC40A1, SOD1, TLR2, XDH, XPC (PMID 27404394)
- AQP1, AQP3, BLM, CCN2, CX3CL1, DNAI1, DNAJA1, DNAL1, DSP, FOXJ1, HIF3A, HSPA8, HSPH1, KRT19, LAMA5, MIR100, MIR1180, MIR125B2, MIR149, MIR15B, MIR181A2, MIR200B, MIR2110, MIR23B, MIR27B, MIR30A, MIR30D, MIR339, MIR345, MIR34B, MIR34C, MIR361, MIR423, MIR449A, MIR449C, MIR574, MIR769, MIR92B, MMP10, NFKBIA, NID2, PKD1, SERPINA1, SLC1A4, TLR4, TUBB4B (PMID 27865774)
- ARHGEF3-AS1, BNIP3, C4B, CA9, CABP7, CDK18, CLEC3B, CPZ, CSPG4, DHRS3, FER1L4, FN1, GFRA1, GPC6, IGF2, IGFBP3, KCNMA1, L1CAM, LINC00673, LYPD1, MIAT, MIR210HG, MIR503HG, NEAT1, NPPB, PDE1C, PFKFB4, PFKL, PRR20B, RSPO3, SPON2, ST7-OT4, STARD4-AS1, STC1, TCF7L1, THBS2, ZFHX4-AS1 (PMID 30579903)
- ACTA2-AS1, CHIAP2, DAOA-AS1, DEFA10P, EEPD1, ETV5-AS1, EWSAT1, GFOD1-AS1, HCG23, LINC00301, LINC00703, LINC00896, LINC00958, LINC00994, LINC01210, LINC01393, LINC01448, LINC01523, LINC01605, LINC01634, LINC02104, LINC02582, LINC02681, MROCKI, NIFK-AS1, PTPRD-AS1, RB1-DT, SALRNA3, SCIRT, SILC1, SIRPG-AS1, SNAP25-AS1, SVIL-AS1 (PMID 32739445)
- ADH7, CBR1, CDK19, CDKN1B, CEBPB, CTSB, CYP24A1, CYP2C18, CYP3A4, CYP3A5, DGAT2, FMO2, GLUL, GRHL1, GSTP1, HSD11B1, MIR125A, NCOA1, NOD2, PLCB4, PPARG, RORA, SLC22A3, SLCO4A1, SULT1E1, TRIB3, VAV3, VEGFA, VEGFB, WWTR1, ZFP36L1 (PMID 30610935)
- ABCC1, AKR1C1, AKR7A3, CCL2, COMT, CYP2A13, CYP2A6, CYP2B6, CYP2E1, CYP2J2, EDN1, FMO3, GADD45B, GSTA1, GSTT1, NAT1, NFAT5, SLC15A2, SLC22A4, SLCO3A1, SLCO4C1, SULT1A1 (PMID 29501877)
- ACTA2, ARTN, CDC20, DEFA1B, DEFA4, ESPN, GDF1, GPX2, GYPC, MEFV, MPO, NPRL3, NUDT1, OAZ2, PTGR1, SERPINA13P, SMIM1, SMIM2, TGM2, TPO, UBXN6, VWCE (PMID 25447457)
- CASP14, CD44, CDSN, COL4A1, COL7A1, FLG, FLG2, GJA1, GPX1, GSR, ITGAV, ITGB1, IVL, KLK5, KLK7, LORICRIN, SOD2, SPRR1A, SPRR1B, TGM3 (PMID 27480279)
- ANXA9, ATP2C1, CCL5, CD164, CDK5R1, COL1A1, CRNN, CYP2C9, IPCEF1, MGST2, PPP2R2B, PRDX6, PTEN, ROBO1, STAT2, TIMP2, TLR5, TXNRD2, VANGL2 (PMID 29505817)
- DNAI2, KRT5, MIR107, MIR146A, MIR146B, MIR30E, MIR342, MIR375, MIR449B, MUC1, MUC13, MUC16, MUC20, MUC4, MUC5B, TP63 (PMID 25788831)
- APOE, DUOX1, DUSP1, FOXM1, GPX4, GSPT1, OXR1, PNKP, PRDX5, SCARA3, SIRT2 (PMID 29448087)
- ABCB11, SLC10A1, SLC22A1, SLC22A7, SLC47A1, SLCO1B1, SLCO2B1 (PMID 27450509)
- CDKN2A, CDKN2B, TP53 (PMID 17070097)
- CXCL8, SERPINE1, ULK1 (PMID 29459183)
- DHFR, H19, RUNX3 (PMID 23724145)
- HSD17B2, NFKB1, TGFB1 (PMID 27189315)
- MIR3200, MIR378E, MIR5585 (PMID 33704509)
- FOXO3, MTOR (PMID 33146789)
- ATP1A1 (PMID 21076023)
- CFTR (PMID 16497995)
- CLDN7 (PMID 33441633)
- MIR145 (PMID 30639269)
- MIR200C (PMID 23824089)
- MIR218-2 (PMID 28864214)
- TGFBR2 (PMID 20621662)

Tobacco Smoke Pollution results in increased expression of mRNA:
- A4GALT, AAMP, AARS1, ABCA12, ABCA4, ABCB11, ABCB6, ABCB9, ABCC2, ABCC3, ABCD1, ABCE1, ABCF1, ABCF2, ABCG1, ABHD12, ABHD13, ABHD16B, ABHD17C, ABHD2, ABHD4, ABHD8, ABI1, ABI3, ABLIM1, ABLIM3, ABRACL, ABTB1, ABTB3, ACAA2, ACAD8, ACBD5, ACE2, ACER2, ACER3, ACKR2, ACKR3, ACLY, ACO1, ACOT13, ACOT7, ACSL1, ACSL3, ACSL4, ACTBL2, ACTN4, ACTR1A, ACTR2, ACTR3, ACVR1C, ADAM10, ADAM15, ADAM17, ADAM19, ADAM20, ADAM20P1, ADAM21, ADAM22, ADAM23, ADAM28, ADAM32, ADAM8, ADAM9, ADAMTS1, ADAMTS7, ADAP1, ADCY10, ADCY4, ADCY7, ADCY9, ADD3, ADGRE2, ADGRF1, ADGRF4, ADGRF5, ADH7, ADI1, ADIPOR1, ADIPOR2, ADK, ADM2, ADNP2, ADO, ADPRM, ADRA2C, ADRB2, AEN, AFG3L2, AFTPH, AFTPH-DT, AGA, AGAP1, AGFG1, AGO2, AGPAT5, AGXT, AHCTF1, AHCY, AHCYL1, AHCYL2, AHDC1, AIP, AIPL1, AIRIM, AJAP1, AJUBA, AK6, AKAP12, AKIRIN1, AKR1A1, AKR1B1, AKR1B15, AKR1C4, AKR1E2, AKT1S1, AKTIP, ALAS1, ALDH1A3-AS1, ALDH1B1, ALDOA, ALG2, ALG3, ALG8, ALK, ALOXE3, AMFR, AMHR2, AMMECR1, AMN, AMN1, AMPD2, AMTN, ANGPT4, ANK1, ANKRD11, ANKRD12, ANKRD13C, ANKRD13C-DT, ANKRD36BP1, ANKRD36C, ANKRD9, ANO10, ANO6, ANTXR1, ANTXR2, ANXA1, AOC1, AOC2, AP1AR, AP1B1 (PMID 33660061)
- AP1G1, AP1S1, AP1S2, AP2M1, AP2S1, AP3B1, AP3M1, AP3S2, AP5B1, AP5M1, AP5Z1, APBA3, APC, APC2, APEH, APEX2, APH1A, APIP, APLP2, APOA1, APOBEC3A, APOBEC3H, APOL1, APOL2, APOL6, APOLD1, APOOL, APRG1, APRT, AR, ARAP2, ARF1, ARF3, ARG2, ARHGAP17, ARHGAP21, ARHGAP27, ARHGAP31-AS1, ARHGAP5, ARHGAP9, ARHGDIA, ARHGEF10L, ARHGEF2, ARHGEF3, ARHGEF35, ARHGEF37, ARHGEF5, ARID3A, ARID5A, ARIH1, ARK2N, ARL14, ARL14EPL, ARL15, ARL4D, ARL8A, ARMCX2, ARPC2, ARPC4, ARPC5, ARPC5L, ARRB2, ARRDC4, ARSA, ARSI, ARTN, ASAH1, ASAP1, ASAP2, ASB1, ASB15, ASB15-AS1, ASB2, ASCC3, ASNS, ASNSD1, ASPH, ASPHD2, ASXL2, ATE1OSP, ATF4, ATF7IP, ATG13, ATG2A, ATG9A, ATMIN, ATOSB, ATP10B, ATP11A, ATP11B, ATP13A2, ATP13A3, ATP13A5, ATP1B1, ATP2A2, ATP2B1, ATP5MC3, ATP5MF, ATP5PD, ATP5PF, ATP5PO, ATP6V0A1, ATP6V0A4, ATP6V0B, ATP6V0E1, ATP6V1B2, ATP6V1E1, ATP6V1F, ATP6V1G1, ATP6V1H, ATP7A, ATP8A2, ATP8B1, ATP8B3, ATP8B5P, ATPSCKMT, ATXN1, ATXN1L, ATXN7, ATXN7L3, AUP1, AVEN, AVL9, AVPI1, AXIN1, AZI2, B3GALT5, B3GALT6, B3GNT3, B3GNT4, B3GNT6, B3GNT7, B3GNT8, B4GALNT1, B4GALT2, B4GALT3, BAAT, BABAM1, BACH2, BAG5, BAHD1, BAIAP2, BAIAP2L1, BAK1, BANP, BAX, BAZ1A, BAZ2B, BBC3, BBLN (PMID 33660061)
- BCAN, BCAP31, BCAR1, BCAS2, BCAT1, BCKDK, BCL10, BCL2A1, BCL2L10, BCL2L13, BCL2L15, BCL3, BCL7B, BEST1, BET1, BEX3, BFAR, BHLHA15, BHMT, BICD1, BICD2, BID, BIK, BIN1, BIRC6, BLOC1S2, BLOC1S4, BLTP3A, BLTP3B, BLVRB, BMP2K, BMP6, BMPR1B, BMPR2, BMX, BNC1, BNIP3L, BOK, BOLA2B, BORCS5, BORCS6, BPIFA1, BPIFA2, BPIFB1, BPIFB4, BPNT1, BRAF, BRD1, BRD4, BRINP2, BRIX1, BRWD3, BSG, BSPRY, BST2, BTBD10, BTBD19, BTF3L4, BUD31, BYSL, BZW2, C11orf24, C11orf68, LYLDT1, C14orf119, PRMT2IP, C15orf61, C16orf46, HDIP1, C19orf47, C1GALT1, C1orf116, C1orf122, C1orf216, C1orf50, C1orf54, C1QTNF1, C2CD4A, FAM194C, C3orf38, C3orf62, C4orf17, C4orf36, C4orf54, C5AR2, C5orf22, C5orf47, C6orf120, C6orf141, C6orf47, C6orf62, C6orf89, C8G, C8orf74, C8orf76, C8orf82, C9orf40, CA5BP1, CAB39, CABYR, CACFD1, CACNA2D3, CACUL1, CALB2, CALHM2, CALML3, CALR, CALU, CAMK1G, CAMK2B, CAMKV, CAMLG, CAMSAP1, CAMSAP2, CAP1, CAPG, CAPN1, CAPN12, CAPN14, CAPN15, CAPZB, CARD10, CARD11, CARD19, CARD6, CARHSP1, CARMIL1, CARNMT1, CARS1, CASC16, CASP12, CASP3, CASP4, CASP4LP, CASQ1, CASS4, CATSPERB, CAVIN1, CAVIN2, CBARP, CBFB, CBL, CBLC, CBLIF, CBR3, CBS, CBX2, CCDC127, CCDC166, CCDC167 (PMID 33660061)
- CCDC186, CCDC197, CCDC47, CCDC6, CCDC68, CCDC85B, CCDC86, CCDC9, CCDC90B, CCK, CCL24, CCM2, CCN4, CCND3, CCNG2, CCNJ, CCNJL, CCNT1, CCNT2, CCNYL1, CCRL2, CCSER1, CCSER2, CCT3, CCT5, CCT6A, CCT8, CD109, CD163L1, CD276, CD2AP, CD55, CD63, CD63-AS1, CD7, CD79A, CD82, CDC123, CDC14B, CDC25B, CDC34, CDC37, CDC37L1, CDC42BPB, CDC42EP1, CDC42EP2, CDC42EP5, CDC73, CDCP1, CDH24, CDIP1, CDIPT, CDK17, CDK2AP1, CDK5RAP2, CDK6, CDKL5, CDKN1C, CDKN2A, CDKN2B, CDNF, CDR2, CDR2L, CDYL, CEACAM1, CEACAM3, CEACAM5, CEACAM6, CEBPD, CEBPG, CEBPZ, CELF5, CELSR3, CEMIP, CEMIP2, CENPB, CENPX, CEP20, CEP85L, CERK, CFAP100-DT, CFAP97, CFL1, CGRRF1, CHAC1, CHAC2, CHAMP1, CHCHD4, CHD2, CHD7, CHGB, CHIC2, CHM, CHMP1B, CHMP2B, CHMP4B, CHMP4C, CHMP7, CHP1, CHPF, CHRAC1, CHRM3, CHRNA10, CHRNA3, CHST1, CHST15, CHST6, CHSY1, CHTF8, CHUK, CIAPIN1, CIART, CILP2, CISD1, CIT, CKAP4, CKM, CLCA4, CLDND1, CLEC18B, CLEC2B, CLEC7A, CLIC4, CLINT1, CLIP1, CLIP2, CLIP4, CLMP, CLN3, CLN8, CLPP, CLPTM1, CLTB, CLTC, CLUH, CMAS, CMC2, CMTM3, CMTM7, CMTM8, CNBP, CNDP1, CNGA1, CNGB1, CNIH1, CNIH4, CNKSR3, CNNM1, CNOT1, CNOT4 (PMID 33660061)
- CNPPD1, CNR1, CNTN1, COA4, COA6, COA7, COBL, COL17A1, COL20A1, COL4A1, COL4A3, COLGALT1, COMMD10, COMMD5, COMMD9, COMP, COMT, COMTD1, COPB1, CORO1B, CORO1C, COTL1, MT-CO1, COX10, COX15, COX19, MT-CO2, COX5A, COX6A1, COX7A2, COXFA4L2, CP, CPA4, CPD, CPLX1, CPM, CPT2, CPTP, CRAT, CRCT1, CREBBP, CREG2, CRELD1, CRK, CRKL, CRNKL1, CRNN, CRY1, CRYBA2, CRYBB2, CRYBG1, CRYBG2, CRYL1, CSF1R, CSGALNACT2, CSK, CSN2, CSNK1A1, CSNK1D, CSNK1E, CSNK2A2, CSNK2B, CSPG5, CSRP1, CSTA, CSTB, CTBP2, CTH, CTIF, CTNNA1, CTNNB1, CTPS1, CTR9, CTRB1, CTRB2, CTRC, CTSA, CTSC, CTSD, CTTN, CTTNBP2, CTTNBP2NL, CTU1, CTXND1, CUL1, CUTC, CWC22, CXCL14, CXCL16, CXCL3, CXCR6, CYB5R2, CYB5R4, CYCS, CYLD, CYP1B1-AS1, CYP24A1, CYP26B1, CYP39A1, CYP4F11, CYP4F12, CYP4F3, CYP51A1, CYREN, CYRIB, CYSTM1, CYTH1, DAP, DAPK1, DAPK3, DAPP1, DAXX, DBNDD1, DBNL, DCAF12, DCAF13, DCAF4L1, DCLRE1A, DCLRE1C, DCPH1, DCTD, DCUN1D3, DCUN1D4, DCUN1D5, DDAH2, DDIT4L, DDN, DDR2, DDX18, DDX21, DDX27, DDX28, DDX31, DDX59-AS1, DEFB4A, DEGS1, DENND11, DENND1C, DENND2C, DENND3, DENND5A, DENND6A, DENND6A-DT, DEPDC7, DERL2, DESI1, DESI2, DGKG, DGKI, DGUOK (PMID 33660061)
- DHRS3, DHRS7, DHRS9, DHRSX, DHX15, DHX29, DHX33, DHX34, DHX40, DIABLO, DIAPH1, DIO2, DIP2B, DIS3, DKC1, DKK3, DKK4, DLD, DLL4, DMGDH, DNAJA3, DNAJB11, DNAJB14, DNAJB3P, DNAJB5, DNAJC12, DNAJC25, DNAJC7, DNLZ, DNMT3L, DOCK2, DOHH, DOK4, DOK7, DOLK, DOLPP1, DPH2, DPH3, DPM1, DPM2, DPP3, DPP9, DR1, DRAP1, DSC2, DSEL, DSG2, DSG3, DST, DTX1, DUOX2, DUOXA2, DUS1L, DUSP16, DUSP3, DUSP4, DUSP7, DUSP8, DYNC1LI1, DYNLT2, DYNLT3, DYSF, E2F3, E2F4, EAF2, EBP, ECE2, ECHS1, ECI1, ECM1, ECPAS, EDEM1, EDEM3, EEF1A2, EEF2, EEF2KMT, EEIG1, EFHD2, EFNA2, EFNA4, EFNA5, EFR3A, EGF, EGFL7, EHD1, EHD2, EHD3, EHD4, EHF, EI24, EIF1AX, EIF1AX-AS1, EIF1B, EIF2S1, EIF2S2, EIF3A, EIF3B, EIF3C, EIF3J, EIF3M, EIF4A3, EIF4E, EIF4EBP1, EIF4G1, EIF4G2, EIF4H, EIF5A, EIF5B, EIF6, ELAVL3, ELF1, ELF4, ELK1, ELK3, ELL, ELL2, ELOC, ELOVL1, ELOVL7, EMC10, EMC3, EMC6, EMC7, EMC8, EMD, EMG1, EMP1, EN2, ENOPH1, ENPEP, ENPP3, ENTPD5, ENTPD7, ENTPD8, ENTR1, ENTREP3, EPB41L5, EPC2, EPGN, EPHX1, EPHX3, EPHX4, EPRS1, EPS8, ERBIN, ERCC6, ERF, ERFE, ERGIC1, ERMP1 (PMID 33660061)
- ERO1A, ERRFI1, ERV3-1, ERVMER34-1, ESCO1, ESF1, ESPNL, ESRRA, ESYT1, ESYT2, ETF1, ETFA, ETFB, ETFDH, ETFRF1, ETNK2, ETS1, ETV3, ETV4, ETV6, EVA1B, EVC2, EVI2B, EVI5L, EXOC3, EXOC6B, EXOSC2, EXOSC4, EXOSC6, EXPH5, EXTL3, EYA4, EZR, F12, F2RL2, F2RL3, F3, FA2H, FABP5, FABP7, FADD, FADS2, FAF2, FAH, FAHD1, FAM107B, FAM110A, FAM110C, FAM114A1, FAM120AOS, FAM135A, TIMCC, FAM162A, FAM168B, FAM174A, FAM174C, FAM184A, MIMS1, FAM219A, FAM234A, FAM241A, FAM3C, FAM43A, FAM50A, FAM78A, SACK1A-AS1, SACK1B, SACK1C-AS1, SACK1F, SACK1G, SACK1H, FAM89A, FAM89B, TSLIG3A, FANCL, FARSA, FASN, FAT1, FAXC, FBLIM1, FBXL12, FBXL14, FBXL17, FBXL19, FBXL19-AS1, FBXL20, FBXL6, FBXO10, FBXO11, FBXO21, FBXO22, FBXO28, FBXO32, FBXO34, FBXO45, FBXO47, FBXO48, FBXW10B, FBXW11, FBXW2, FBXW4P1, FBXW5, FCGR2A, FCMR, FCRL2, FCRLB, FDFT1, FECH, FEM1C, FER1L6, FERMT1, FEZ2, FGD1, FGD5-AS1, FGD6, FGF11, FGFBP1, FGFRL1, FGL1, FGR, FHDC1, FHIP1A, FIG4, FIP1L1, FKBP1A, FKBP2, FKBP3, FKBP9P1, FKRP, FLG2, FLNA, FLRT2, FN1, FNBP1L, FNDC11, FNDC3B, FNDC4, FNIP1, FNIP2, FOLR3, FOSL2, FOXC1, FOXC2, FOXD4L1, FOXE1, FOXJ2, FOXL1, FOXN2, FOXO3, FOXP4 (PMID 33660061)
- FRMD6, FRMD8, FRZB, FSCN1, FSCN2, FSTL3, FTSJ1, FTX, FUCA1, FUCA2, FUOM, FURIN, FUT1, FUT2, FUT3, FUT8, FXR1, FXR2, FXYD3, FXYD5, FYB1, FYCO1, FYTTD1, FZD10, FZD7, FZD8, FZD9, FZR1, G2E3, G3BP1, G3BP2, GAB2, GABARAP, GABRE, GABRR2, GAD1, GAK, GAL, GALE, GALNT10, GALNT14, GALNT2, GALNT3, GALNT4, GALNT5, GALNT7, GALNT9, GAN, GAPDH, GAREM1, GARRE1, GARS1, GBA1, GBP1, GBP2, GCC1, GCH1, GCM1, GCNT2, GCNT3, GCNT4, GDA, GDAP2, GDF11, GDF9, GDPD2, GEMIN4, GEMIN5, GGCX, GGN, GGT1, GGT6, GHITM, GID4, GIMAP8, GINM1, GIPC1, GJA1, GJA3, GJB2, GJB3, GJB5, GJB6, GK, GLDC, GLIS3-AS1, GLMN, GLMP, GLRX2, GLRX3, GLT1D1, GLTP, GLYATL2, GMDS, GMEB1, GMEB2, GMIP, GMPS, GNA12, GNA13, GNA15, GNAI2, GNAI3, GNAT2, GNB1, GNB5, GNG10, GNG12, GNG4, GNL1, GNL2, GNL3, GNPDA1, GNPNAT1, GNRH1, GOLGA5, GOLGA7, GOLGA7B, GOLGA7B-DT, GOLPH3, GOLT1A, GORASP2, GOSR1, GOT1, GPATCH2, GPATCH4, GPBAR1, GPBP1, GPCPD1, GPD2, GPER1, GPI, GPR108, GPR153, GPR157, GPR3, GPR68, GPR78, GPR87, GPRC5C, GPRC5D, GPRIN1, GPSM1, GPSM2, GPT2, GRAMD1B, GRAMD2B, GRB10, GRB2, GREB1L (PMID 33660061)
- GRHL3, GRHPR, GRK5, GRK6, GRM1, GRM2, GRN, GRPEL2, GSAP, GSK3A, GSPT1, GSS, GSTM3, GSTO1, GTF2A1, GTF2E1, GTF2E2, GTF2F2, GTF2H1, GTF3C1, GTF3C6, GTPBP1, GTPBP2, GTPBP8, GUCD1, GUCY1A1, GUCY1B1, GULP1, GYG1, GZF1, GZMM, H2AC6, H4C8, HABP4, HACD1, HADHB, HAP1, HAPLN3, HBP1, HCAR3, HCLS1, HCN2, HDAC3, HDAC9, HEBP1, HEBP2, HECA, HECTD1, HECTD3, HELZ, HERC4, HERPUD1, HES2, HESX1, HEXA-AS1, HEXB, HGD, HGFAC, HGH1, HIC1, HIF1AN, HIGD1A, HIKESHI, HIPK2, HIVEP1, HIVEP2, HK1, HLA-DMB, HLA-DOB, HLA-DQB1, HMCES, HMGB3, HMGCR, HMGCS2, HNRNPA0, HNRNPA2B1, HNRNPAB, HNRNPDL, HNRNPH2, HNRNPH3, HNRNPK, HNRNPL, HNRNPLL, HOMER1, HOMER3, HORMAD2, HOXA1, HPCA, HPGD, HPS3, HPS5, HPS6, HPSE, HRG, HRH1, HRNR, HS3ST1, HS3ST2, HS3ST3B1, HS6ST1, HS6ST2, HSD11B1-AS1, HSD17B1, HSD17B10, HSD17B14, HSD17B2, HSPA12A, HSPA13, HSPA14, HSPA9, HSPB8, HTATIP2, HTR2B, HTR3A, HTR7, HTR7P1, HTRA2, HTRA3, HYAL1, HYAL3, HYCC2, HYOU1, IARS1, IBTK, ICA1, ICAM3, ID1, IDE, IDH1, IDO1, IER2, IER3, IFI16, IFI27L2, IFITM3, IFITM5, IFNA1, IFNE, IFNGR1, IFNGR2, IFRD1, IFRD2, IFT25, IGF2, IGF2R, IGFBP3, IGFBP6, IGFL2-AS1, IGHMBP2, IGLON5 (PMID 33660061)
- IGSF3, IGSF8, IL10RA, IL13RA2, IL15RA, IL17D, IL17RB, IL17RD, IL19, IL1RAPL2, IL1RN, IL20, IL20RB, IL23A, IL36G, IL36RN, IL6R, IL6R-AS1, IL7R, ILF2, ILRUN, IMMP2L, IMP4, IMPA2, INA, INF2, INO80D, INPP1, INPP5A, INPP5D, INPP5K, INSL3, INSL5, INTS5, INTS6, IPMK, IPO7, IPO8, IPPK, IQCB1, IQGAP1, IRAG2, IRAK1, IRAK3, IRF2BP1, IRF6, IRGC, IRS1, IRS2, IRX4, IRX5, ISCA1, ISG15, ISG20, ISG20L2, IST1, ITCH, ITGA1, ITGA11, ITGA6, ITGB1, ITGB6, ITGB7, ITLN2, ITPK1, ITPKC, ITPR1, ITPRID2, ITPRIP, ITPRIPL2, ITSN2, IVNS1ABP, JAKMIP3, JAML, JARID2, JDP2, JMJD1C, JMJD4, JMJD7, JMY, JOSD1, JPH2, JPT1, JRKL, JUND, JUP, KANK2, KANSL2, KAT7, KATNBL1, KBTBD2, KCMF1, KCNAB1, KCND1, KCNE4, KCNG2, KCNJ1, KCNK1, KCNK6, KCNMB4, KCNN1, KCTD10, KCTD11, KCTD2, KCTD21, KCTD4, KCTD5, KCTD9, KDELR1, KDELR2, KDF1, KDM3A, KDM5A, KDM5B, KDM5C, KDM6A, KDM6B, KDR, KDSR, KEAP1, KHDRBS1, KHNYN, KIAA0232, KIAA0513, KIAA0930, KIAA1549L, KIF13B, KIF16B, KIF1A, KIF1C, KIF21B, KIF25, KIF3C, KIF5A, KIF5B, KIN, KIRREL1, KIRREL2, KITLG, KLC3, KLF15, KLF16, KLF2, KLF3, KLF6, KLF7, KLF9, KLHDC8B, KLHL18, KLHL24 (PMID 33660061)
- KLHL25, KLHL30, KLHL31, KLHL42, KLHL5, KLK10, KLK12, KLK13, KLK5, KLK7, KLKP1, KLRG1, KLRK1-AS1, KMT5A, KNOP1, KPNA1, KPNA4, KPNA7, KPNB1, KRAS, KRCC1, KRT18, KRT23, KRT24, KRT3, KRT40, KRT6A, KRT6B, KRT6C, KRT7, KRT75, KSR1, KTI12, KTN1, L2HGDH, L3HYPDH, L3MBTL3, LACTB, LAD1, LAGE3, LAMA3, LAMC2, LAMP1, LAMP3, LAMTOR1, LARP1, LASP1, LAT2, LBR, LDAF1, LDHA, LEMD3, LEO1, LETM1, LETM2, LGALS9, LGALSL, LGMN, LGR5, LGSN, LHB, LHFPL2, LHFPL6, LIF, LIF-AS2, LIMA1, LIMCH1, LIMK1, LIN54, LINC00115, LINC00205, LINC00304, LINC00323, LINC00334, LINC00365, LINC00472, LINC00570, LINC00589, LINC00616, LINC00622, LINC00656, LINC00691, LINC00707, LINC00880, LINC00886, LINC00942, LINC00958, LINC01060, LINC01128, LINC01191, LINC01204, LINC01269, LINC01273, LINC01275, LINC01278, LINC01303, LINC01460, LINC01474, LINC01484, LINC01587, LINC01589, LINC01629, LINC01907, LINC02029, LINC02057, LINC02150, LINC02178, LINC02182, LINC02331, LINC02560, LINC02561, LINC02579, LINC02688, LINC02709, LINC02731, LINC02763, LINC02889, LINC02910, LINC03040, LINS1, LIPG, LIPH, LITATS1, LMAN2, LMAN2L, LMBRD2, LMF2, LMNA, LMO7, LMO7DN, LMO7DN-IT1, LMOD1, LMOD2, LNX2, LONRF1, LONRF3, LOXL2, LPAR1, LPAR2, LPAR6, LPCAT1, LPCAT2, LPCAT3, LPIN1, LPIN2, LPO, LPP, LRAT, LRATD2, LRBA (PMID 33660061)
- LRIT3, LRP10, LRP12, LRP2, LRP3, LRP5, LRRC31, LRRC4, LRRC42, LRRC53, LRRC58, LRRC66, LRRC8A, LRRC8B, LRRC8C, LRRC8D, LRRFIP1, LRRN4CL, LSM10, LSM11, LSM12, LSMEM2, LSR, LTA, LTA4H, LTAP1, LTBR, LTV1, LURAP1L, LUZP1, LY6E, LY9, LY96, LYAR, LYN, LYPD3, LYPLA2, LYRM1, LYSET, LYSMD3, LZTS2, MAB21L3, MACC1, MACIR, MACO1, MAD1L1, MAF1, MAFA, MAK16, MALL, MALT1, MALT1-AS1, MAML1, MAN1A1, MAN2A1, MANBA, MANCR, MANF, MANSC1, MAP1B, MAP1S, MAP2K1, MAP3K10, MAP3K11, MAP3K21, MAP3K9-DT, MAP4K4, MAP4K5, MAP7, MAP7D1, MAPK1IP1L, MAPK6, MAPK6-DT, MAPK7, MAPKAPK2, MAPKAPK3, MAPRE2, MARCHF2, MARCHF5, MARCHF6, MARCKSL1, MARK1, MARK2, MARK4, MARS1, MARS2, MARVELD3, MAX, MB21D2, MBD1, MBD2, MBD3, MBIP, MBLAC1, MBOAT2, MBTPS2, MCEMP1, MCF2L2, MCFD2, MCMBP, MCOLN1, MCTP1, MCU, MCUB, MDFI, MDGA1, MDK, ME2, MEA1, MED13, MED17, MED27, MED7, MED8, MED9, MEF2A, MEF2D, MEFV, MEGF11, MEGF9, MELTF, MEP1A, MEPCE, MERTK, MET, METRNL, METTL13, METTL4, METTL9, MEX3C, MEX3D, MFAP3L, MFAP4, MFF, MFGE8, MFHAS1, MFNG, MGAM, MGAM2, MGAT1, MGAT4A, MGAT4B, MGAT5, MGLL, MIA2, MIA2-AS1, MIB1, MICAL2, MICALL1, MID1 (PMID 33660061)
- MID2, MIEF1, MIEN1, MIER1, MIER2, MIGA1, MILIP, MILR1, MINAR1, MIOX, MIR17HG, MIR31HG, MIR4435-2HG, MIR4453HG, MIR4458HG, MIR9-1HG, MISP, MITF, MKNK1, MKNK1-AS1, MKNK2, MLF2, MLKL, MLNR, MLYCD, MMAA, MMP14, MMP15, MMP17, MMP24OS, MMP25, MN1, MNT, MOAP1, MOB2, MOB3C, MOCOS, MON1A, MON1B, MORF4L1, MOV10L1, MPDU1, MPEG1, MPHOSPH6, MPP3, MPP4, MPV17L2, MPZL1, MPZL3, MREG, MRGBP, MRM2, MRM3, MRNIP, MROH2A, MRPL10, MRPL14, MRPL17, MRPL28, MRPL32, MRPL36, MRPL4, MRPL50, MRPL52, MRPS12, MRPS15, MRPS17, MRPS18A, MRPS2, MRPS30, MRPS34, MRPS6, MRTFA-AS1, MSL2, MSMO1, MSN, MSTO1, MSX1, MTA2, MTCH1, MTF1, MTHFD1L, MTHFD2, MTHFD2L, MTMR4, MTMR6, MTMR7, MTPN, MTRNR2L12, MTTP, MTUS1, MUC1, MUC13, MUC20, MUCL1, MUL1, MVD, MX2, MYADM, MYC, MYD88, MYEOV, MYH9, MYL12A, MYL12B, MYL6, MYO10, MYO18A, MYO1C, MYO1E, MYO5B, MYO7A, MYOF, MYOM1, MYOZ3, MYPN, MYRF-AS1, MYRFL, MZT2A, MZT2B, NAA10, NAA20, NAA30, NAALAD2, NABP1, NABP2, NACC1, NADK, NADSYN1, NAPG, NARS1, ASPNAT, NAT9, NAXE, NCAPG2, NCBP2, NCCRP1, NCKAP1, NCKAP5, NCLN, NCMAP, NCOA7, NDFIP2, NDRG1, NDRG2, NDRG3, NDUFA8, NDUFAF2, NDUFAF4, NDUFB11 (PMID 33660061)
